A KEGG ortholog group

[Functional classification]
  KEGG Orthology (KO) > Brite Hierarchies > Protein families: genetic information processing > Transcription factors
  KEGG Orthology (KO) > Brite Hierarchies > Protein families: genetic information processing > Ubiquitin system
  Transcription factors > Eukaryotic type > Zinc finger > Cys2His2 BTB-ZF factors
  Ubiquitin system > Ubiquitin ligases (E3) > Multi subunit Ring-finger type E3 > Cul3 complex > Adoptor and target recognizing subunit (BTB)

Name of this ortholog: zinc finger and BTB domain-containing protein 6
KEGG ortholog K10493
Symbol: ZBTB6

[Genes in model organisms]
  Homo sapiens (human): ZBTB6
  Mus musculus (house mouse): Zbtb6
  Rattus norvegicus (rat): Zbtb6

[References]
  Bardwell VJ and Treisman R. The POZ domain: a conserved protein-protein interaction motif. Genes Dev 8:1664-77 (1994) PMID:7958847
